EC 4.4.1.5: lactoylglutathione lyase

Reaction catalysed:
- (R)-S-lactoylglutathione = methylglyoxal + glutathione
Other names: (R)-S-lactoylglutathione methylglyoxal-lyase (isomerizing); aldoketomutase; glyoxalase I; ketone-aldehyde mutase; methylglyoxalase
Comments:
- Also acts on 3-phosphoglycerol-glutathione.
Class: Lyases (EC 4.-.-.-) > Carbon-sulfur lyases (EC 4.4.-.-) > Carbon-sulfur lyases (EC 4.4.1.-)
Rhea reactions: (R)-S-lactoylglutathione = methylglyoxal + glutathione (RHEA:19069)
Cofactors recorded on its proteins: Zn(2+) (17), Ni(2+) (15), Cu(2+) (1), Mn(2+) (1)
Pathways recorded on its proteins:
- Secondary metabolite metabolism; methylglyoxal degradation; (R)-lactate from methylglyoxal (29)

Swiss-Prot proteins (30 in 27 organisms):
- Arabidopsis thaliana (Mouse-ear cress): DJ1D (Q9M8R4), GLX1 (O65398), At1g67280 (Q8W593), At1g08110 (Q8H0V3)
- Brassica juncea (Indian mustard) (Sinapis juncea): GLY I (O04885)
- Brassica oleracea var. gemmifera (Brussel sprouts): Q39366
- Cicer arietinum (Chickpea) (Garbanzo): O49818
- Escherichia coli (strain K12): gloA (P0AC81)
- Escherichia coli O157:H7: gloA (P0AC82)
- Glycine max (Soybean) (Glycine hispida): GLXI (Q9ZS21)
- Haemophilus influenzae (strain ATCC 51907 / DSM 11121 / KW20 / Rd): gloA (P44638)
- Homo sapiens (Human): GLO1 (Q04760)
- Macaca fascicularis (Crab-eating macaque) (Cynomolgus monkey): GLO1 (Q4R5F2)
- Mus musculus (Mouse): Glo1 (Q9CPU0)
- Neisseria meningitidis serogroup A / serotype 4A (strain DSM 15465 / Z2491): gloA (P0A0T2)
- Neisseria meningitidis serogroup B (strain ATCC BAA-335 / MC58): gloA (P0A0T3)
- Oryza sativa subsp. japonica (Rice): GLYI-11 (Q948T6)
- Pinus strobus (Eastern white pine): P84719
- Pseudomonas aeruginosa (strain ATCC 15692 / DSM 22644 / CIP 104116 / JCM 14847 / LMG 12228 / 1C / PRS 101 / PAO1): gloA (Q9HU72)
- Pseudomonas putida (Arthrobacter siderocapsulatus): gloA (P16635)
- Rattus norvegicus (Rat): Glo1 (Q6P7Q4)
- Saccharomyces cerevisiae (strain ATCC 204508 / S288c) (Baker's yeast): GLO1 (P50107)
- Salmonella typhi: gloA (P0A1Q3)
- Salmonella typhimurium (strain LT2 / SGSC1412 / ATCC 700720): gloA (P0A1Q2)
- Schizosaccharomyces pombe (strain 972 / ATCC 24843) (Fission yeast): glo1 (Q09751)
- Shigella flexneri: gloA (P0AC83)
- Solanum lycopersicum (Tomato) (Lycopersicon esculentum): GLX1 (Q42891)
- Synechocystis sp. (strain ATCC 27184 / PCC 6803 / Kazusa): gloA (Q55595)
- Vibrio cholerae serotype O1 (strain ATCC 39315 / El Tor Inaba N16961): gloA (Q9KT93)
- Vibrio parahaemolyticus serotype O3:K6 (strain RIMD 2210633): gloA (P46235)
